protein SAMPylation and SAMP-mediated thiolation (MetaCyc pathway)

6 reactions in ModelSEED biochemistry, ordered through shared intermediates.

1. H2O + ATP + tRNA-uridine34 + SAMP-C-Terminal-thiol <=> PPi + AMP + H+ + N-Alkylglycine + tRNA-2-thiouridine34
  unnamed reaction, rxn41177; EC 2.8.1.13
2. ATP + H+ + N-Alkylglycine <=> PPi + SAMP-C-Terminal-adenylate
  unnamed reaction, rxn46225; EC 2.7.7.100
3. L-Cysteine-Desulfurases + SAMP-C-Terminal-adenylate <=> AMP + H+ + S-SAMP-SAP-E1-L-cysteine
  unnamed reaction, rxn44545
4. Protein-L-lysine + S-SAMP-SAP-E1-L-cysteine <=> H+ + L-Cysteine-Desulfurases + PROTEIN-N-UBIQUITYL-LYSINE
  unnamed reaction, rxn47606
5. H2O + Precursor Z + 2 SAMP-C-Terminal-thiol <=> 4 H+ + Molybdopterin + 2 N-Alkylglycine
  unnamed reaction, rxn43123
6. C15812 + Donor-H2 + SAMP-C-Terminal-adenylate <=> AMP + H+ + Acceptor + PROT-CYS + SAMP-C-Terminal-thiol
  unnamed reaction, rxn46477

Classes: Protein Modification; Macromolecule Modification